S-adenosyl-L-methionine biosynthesis in Moorella thermoacetica (strain ATCC 39073 / JCM 9320)

Class: Amino-acid biosynthesis

Sub-pathway: S-adenosyl-L-methionine from L-methionine
Step 1 of 1: S-adenosylmethionine synthase, gene metK (Moth_0894), UniProt Q2RK28, EC 2.5.1.6
  L-methionine + ATP + H2O = S-adenosyl-L-methionine + phosphate + diphosphate [RHEA:21080]
  Cofactors: Mg(2+), K(+)
  Location: Cytoplasm
  Evidence for the pathway: by sequence model
